Pathway figure: Summary of the signaling pathways involved in cell migration and invasion through p75NTR
Paper: From Neural Crest Development to Cancer and Vice Versa: How p75NTR and (Pro)neurotrophins Could Act on Cell Migration and Invasion?. Sabine Wislet, et al. Front Mol Neurosci. 2018;11:244. PMC6115613, F5
Text mining of the figure suggests these Homo sapiens genes: BDNF, MMP2, MMP9, KIDINS220, TRIO, TIAM1, RAC1, ARF1, STAT3, RHOA, TWIST1, JUN, NGF, CTNNB1, SRC, LEF1, TCF4

Caption: Summary of the signaling pathways involved in cell migration and invasion through p75NTR. (A) BDNF NT may act through p75NTR/TrkB/Kidins220 following ephrin receptor interaction and phosphorylation or through p75NTR/TrkB/Par3 following cadherin interactions. In some rare cases, proBDNF may also induce migration and invasion through sortilin/p75NTR/TrkB interactions. (B) In the presence of NGF, p75NTR/TrkB/Kidins220 following ephrin receptor interaction and phosphorylation induce MAPK/ERK signaling pathway. Again, in some rare cases, proNGF may also induce migration and invasion through sortilin/p75NTR/TrkA interactions leading to SRC/FAK activation.
